ModelSEED biochemistry: EC 1.3.99

141 reactions.

rxn02135 | R02979 | Sphingoid + FADH2 => FAD + Sphinganine | EC 1.3.99.-; KEGG R02979
rxn03129 | R04547 | FADH2 + 3alpha,7alpha-Dihydroxy-5beta-cholest-24-enoyl-CoA => FAD + 3alpha,7alpha-Dihydroxy-5beta-cholestanoyl-CoA | EC 1.3.99.-; KEGG R04547
rxn03148 | R04592 | FADH2 + 3alpha,7alpha,12alpha-Trihydroxy-5beta-cholest-24-enoyl-CoA => FAD + 3alpha,7alpha,12alpha-Trihydroxy-5beta-cholestanoyl-CoA | EC 1.3.99.-; KEGG R04592
rxn04714 | R06905 | Naphthyl-2-methyl-succinyl-CoA <=> 2 H+ + Naphthyl-2-methylene-succinyl-CoA | EC 1.3.99.-; dG'0 1.2 +/- 0.6 kcal/mol (eQuilibrator); KEGG R06905; not balanced as written (CI:2)
rxn04752 | R06943 | FADH2 + 5-Carboxy-2-pentenoyl-CoA => FAD + Adipyl-CoA | EC 1.3.99.-; KEGG R06943; also called dicarboxylate acyl-coa dehydrogenase (c6:0)
rxn07878 | R08089 | A + Citronellyl-CoA <=> Geranoyl-CoA + AH2 | EC 1.3.99.-; KEGG R08089; not balanced as written (MI:H:-2/N:-1/R:-1)
rxn07881 | R08092 | FADH2 + (2E)-5-Methylhexa-2,4-dienoyl-CoA => FAD + 5-Methylhex-4-enoyl-CoA | EC 1.3.99.-; KEGG R08092
rxn15479 | R04592 | FADH2 + 3alpha,7alpha,12alpha-Trihydroxy-5beta-cholest-24-enoyl-CoA => FAD + (25R)-3alpha,7alpha,12alpha-Trihydroxy-5beta-cholestan-26-oyl-CoA | EC 1.3.99.-; KEGG R04592
rxn15480 | R04592 | FADH2 + 3alpha,7alpha,12alpha-Trihydroxy-5beta-cholest-24-enoyl-CoA => FAD + (25S)-3alpha,7alpha,12alpha-Trihydroxy-5beta-cholestan-26-oyl-CoA | EC 1.3.99.-; KEGG R04592
rxn19328 | CROBETRED-RXN.c | gamma-butyrobetaine + Acceptor <=> 4-(Trimethylammonio)but-2-enoate + Donor-H2 | EC 1.3.99.-; MetaCyc CROBETRED-RXN; not balanced as written (CPDFORMERROR)
rxn19329 | CROBETREDUCT-RXN.c | gamma-butyrobetainyl-CoA + Acceptor <=> crotonobetainyl-CoA + Donor-H2 | EC 1.3.99.-; MetaCyc CROBETREDUCT-RXN; not balanced as written (CPDFORMERROR)
rxn22229 | citronellyl-CoA dehydrogenase | Citronellyl-CoA + Acceptor <=> trans-Geranyl-CoA + Donor-H2 | EC 1.3.99.-; MetaCyc RXN-11915; not balanced as written (CPDFORMERROR)
rxn22231 | 5-methylhex-4-enoyl-CoA dehydrogenase | 5-Methylhex-4-enoyl-CoA + Acceptor <=> (2E)-5-Methylhexa-2,4-dienoyl-CoA + Donor-H2 | EC 1.3.99.-; MetaCyc RXN-11918; not balanced as written (CPDFORMERROR)
rxn22878 | all-trans-neurosporene desaturase | Neurosporene + Acceptor <=> Lycopene + Donor-H2 | EC 1.3.99.-; MetaCyc RXN-12412; not balanced as written (CPDFORMERROR)
rxn23119 | cholest-4-en-3,27-dione-26-CoA dehydrogenase | Acceptor + 3-oxocholest-4-en-26-oyl-CoA <=> 3-oxocholest-4,24-dien-26-oyl-CoA + Donor-H2 | EC 1.3.99.-; MetaCyc RXN-12703; not balanced as written (CPDFORMERROR)
rxn23123 | RXN-12707.c | Acceptor + 3-oxochol-4-en-24-oyl-CoA <=> 3-oxochol-4,22-dien-24-oyl-CoA + Donor-H2 | EC 1.3.99.-; MetaCyc RXN-12707; not balanced as written (CPDFORMERROR)
rxn23146 | 3-oxo-23,24-bisnorchol-4-en-22-oyl-CoA 17(20)-dehydrogenase | Acceptor + 3-one-23,24-bisnorchol-4-en-22-yl-CoA <=> 3-oxo-23,24-bisnorchol-4,17(20)-dien-22-oyl-CoA + Donor-H2 | EC 1.3.99.-; MetaCyc RXN-12743; not balanced as written (CPDFORMERROR)
rxn23151 | 5-hydroxy-3-[(3aS,4S,5R,7aS)-7a-methyl-1,5-dioxo-octahydro-1H-inden-4-yl]propanoyl-CoA dehydrogenase | Acceptor + 5-hydroxy-3-[(3aS,4S,5R,7aS)-7a-methyl-1,5-dioxo-octahydro-1H-inden-4-yl]propanoyl-CoA <=> (2E)-3-[(3aS,4S,5R,7aS)-5-hydroxy-7a-methyl-1-oxo-octahydro-1H-inden-4-yl]prop-2-enoyl-CoA + Donor-H2 | EC 1.3.99.-; MetaCyc RXN-12748; not balanced as written (CPDFORMERROR)
rxn23179 | 3-oxo-24-ethyl-cholest-4-en-26-oyl-CoA dehydrogenase | Acceptor + 3-oxo-24-ethyl-cholest-4-en-26-oyl-CoA <=> 3-oxo-24-ethyl-cholest-4,24-dien-26-oyl-CoA + Donor-H2 | EC 1.3.99.-; MetaCyc RXN-12784; not balanced as written (CPDFORMERROR)
rxn23364 | nicotine dehydrogenase | Nicotine + Acceptor <=> N-methylmyosmine + Donor-H2 | EC 1.3.99.-; MetaCyc RXN-13076; not balanced as written (CPDFORMERROR)
rxn23372 | pseudooxynicotine | 2 H2O + O2 + 1-butanone, 4-(methylamino)-1-(3-pyridinyl)- => H2O2 + 3 H+ + Methanamine + 3-Succinoylpyridine | EC 1.3.99.-; MetaCyc RXN-13086; not balanced as written (CI:2)
rxn24570 | Crtlb | zeta-Carotene + Acceptor <=> Neurosporene + Donor-H2 | EC 1.3.99.-; MetaCyc RXN-8022; also called 2-step phytoene desaturase (ambiguous); CrtI (ambiguous); all-trans-zeta-carotene desaturase; all-trans-zeta-carotene:acceptor oxidoreductase; not balanced as written (CPDFORMERROR)
rxn24571 | 15-cis-phytoene desaturase | 15-cis-Phytoene + Acceptor <=> Phytofluene + Donor-H2 | EC 1.3.99.-; MetaCyc RXN-8023; not balanced as written (CPDFORMERROR)
rxn24572 | all-trans phytofluene desaturase | Phytofluene + Acceptor <=> zeta-Carotene + Donor-H2 | EC 1.3.99.-; MetaCyc RXN-8024; not balanced as written (CPDFORMERROR)
rxn32333 | - | Sphingoid + FADH2 => FAD + Sphinganine | EC 1.3.99.-; KEGG R02979; obsolete duplicate of rxn02135
rxn33666 | - | Naphthyl-2-methyl-succinyl-CoA <=> 2 H+ + Naphthyl-2-methylene-succinyl-CoA | EC 1.3.99.-; dG'0 1.2 +/- 0.6 kcal/mol (eQuilibrator); KEGG R06905; not balanced as written (CI:2); obsolete duplicate of rxn04714
rxn41036 | isozeaxanthin desaturase | Acceptor + 4,4'-dihydro-beta,beta-carotene <=> Donor-H2 + 3,4-didehydroisozeaxanthin | EC 1.3.99.-; MetaCyc RXN-16411; not balanced as written (CPDFORMERROR)
rxn00288 | Succinate:(acceptor) oxidoreductase | Fumarate + FADH2 => FAD + Succinate | EC 1.3.99.1; KEGG R00408; BiGG FRD, FRDSUCD1i, FRDm, OSM1, SDH3_1, SUCD1; Rhea 30343, 30344, 30345, 30346; also called Fumarate reductase; fumarate reductase flavoprotein subunit; succinate dehydrogenase
rxn05836 | succinate:acceptor oxidoreductase | Succinate + A <=> Fumarate + AH2 | EC 1.3.99.1; KEGG R00412; not balanced as written (MI:H:-2/N:-1/R:-1)
rxn08527 | fumarate reductase | Fumarate + Menaquinol 8 => Succinate + Menaquinone 8 | EC 1.3.99.1; BiGG FRD2; Rhea 29215, 29216, 29217, 29218
rxn08528 | fumarate reductase | Fumarate + 2-Demethylmenaquinol 8 <=> Succinate + 2-Demethylmenaquinone 8 | EC 1.3.99.1; BiGG FRD3
rxn13706 | succinate dehydrogenase (menaquinol 7:0 proton) | Fumarate [inside] + mql7 [outside] <=> Succinate [inside] + Menaquinone 7 [outside] | EC 1.3.99.1; BiGG FRD8; not balanced as written (MI:C:25/H:42)
rxn13707 | succinate dehydrogenase (methylmenaquinol 7: 0proton) | Fumarate [inside] + methymenaquinol 7 [outside] <=> Succinate [inside] + methylmenaquinone 7 [outside] | EC 1.3.99.1; BiGG FRD9
rxn27226 | succinate:(acceptor) oxidoreductase | Succinate + Acceptor <=> Fumarate + Donor-H2 | EC 1.3.99.1; MetaCyc SUCC-FUM-OXRED-RXN; also called Succinate dehydrogenase; fumarate dehydrogenase; fumarate reductase; fumaric hydrogenase; not balanced as written (CPDFORMERROR)
rxn27227 | succinate:(acceptor) oxidoreductase | Succinate + Acceptor <=> Fumarate + Donor-H2 | EC 1.3.99.1; MetaCyc SUCC-FUM-OXRED-RXN; also called Succinate dehydrogenase; fumarate dehydrogenase; fumarate reductase; fumaric hydrogenase; not balanced as written (CPDFORMERROR); obsolete duplicate of rxn27226, rxn28990
rxn28990 | succinate dehydrogenation | Succinate + Acceptor <=> Fumarate + Donor-H2 | EC 1.3.99.1; MetaCyc SUCC-FUM-OXRED-RXN; also called Succinate dehydrogenase; fumarate dehydrogenase; fumarate reductase; fumaric hydrogenase; not balanced as written (CPDFORMERROR); obsolete duplicate of rxn27226, rxn27227
rxn30176 | Fumarate reductase | Fumarate + FADH2 => FAD + Succinate | EC 1.3.99.1; KEGG R00408; BiGG FRD, FRDSUCD1i, FRDm, OSM1, SDH3_1, SUCD1; Rhea 30343, 30344, 30345, 30346; also called Succinate:(acceptor) oxidoreductase; fumarate reductase flavoprotein subunit; succinate dehydrogenase; obsolete duplicate of rxn00288, rxn34271
rxn34271 | succinate dehydrogenase (chloroplast) | Fumarate + FADH2 => FAD + Succinate | EC 1.3.99.1; KEGG R00408; BiGG FRD, FRDSUCD1i, FRDm, OSM1, SDH3_1, SUCD1; Rhea 30343, 30344, 30345, 30346; also called Fumarate reductase; Succinate:(acceptor) oxidoreductase; fumarate reductase flavoprotein subunit; succinate dehydrogenase; obsolete duplicate of rxn00288, rxn30176
rxn01923 | 2-Methylpropanoyl-CoA:oxygen 2,3-oxidoreductase | O2 + 2 Isobutyryl-CoA => 2 H2O + 2 Methacrylyl-CoA | EC 1.3.99.2; also called acyl-CoA dehydrogenase (Isobutiryl-CoA); acyl-CoA dehydrogenase (isobutyryl-CoA)
rxn02268 | (S)-2-methylbutanoyl-CoA:oxygen 2,3-oxidoreductase | O2 + 2 2-Methylbutyryl-CoA => 2 H2O + 2 Tiglyl-CoA | EC 1.3.99.2; also called acyl-CoA dehydrogenase (2-methylbutnoyl-CoA)
rxn28137 | Short-chain acyl-CoA dehydrogenase | Butyryl-CoA + Acceptor <=> Crotonyl-CoA + Donor-H2 | EC 1.3.99.2; also called Butyryl dehydrogenase; Butyryl-CoA dehydrogenase; Unsaturated acyl-CoA reductase; not balanced as written (CPDFORMERROR)
rxn00673 | Propanoyl-CoA:(acceptor) 2,3-oxidoreductase | Acrylyl-CoA + FADH2 => FAD + Propionyl-CoA | EC 1.3.99.3; KEGG R00924; also called propanoyl-CoA:electron-transfer flavoprotein 2,3-oxidoreductase
rxn06691 | Propanoyl-CoA:(acceptor) 2,3-oxidoreductase | Propionyl-CoA + Electron-transferring flavoprotein <=> Acrylyl-CoA + Reduced electron-transferring flavoprotein | EC 1.3.99.3; KEGG R04432; not balanced as written (CPDFORMERROR)
rxn08053 | acyl-CoA dehydrogenase (octadecanoyl-CoA) | FADH2 + (2E)-Octadecenoyl-CoA => FAD + strcoa | EC 1.3.99.3; BiGG ACOAD8f; Rhea 40843, 40844, 40845, 40846; also called acyl-coa dehydrogenase (c18:0)
rxn27676 | Medium-chain acyl-CoA dehydrogenase | FAD + ACYL-COA + Saturated-Fatty-Acyl-CoA <=> FADH2 + D2-ENOYL-COA | EC 1.3.99.3; also called Acyl dehydrogenase; Acyl-CoA dehydrogenase; not balanced as written (MI:C:-22/H:-31/N:-7/O:-17/P:-3/R:-1/S:-1|CI:4)
rxn28087 | PROPCOASYN-RXN.m | Acrylyl-CoA + FADH2 => FAD + Propionyl-CoA | EC 1.3.99.3; KEGG R00924; also called Propanoyl-CoA:(acceptor) 2,3-oxidoreductase; propanoyl-CoA:electron-transfer flavoprotein 2,3-oxidoreductase; obsolete duplicate of rxn00673, rxn32155
rxn28403 | RXN-8568.m | NADH + Acrylyl-CoA + ETF-REDUCED <=> NAD + Propionyl-CoA + ETF-OXIDIZED | EC 1.3.99.3; not balanced as written (CPDFORMERROR)
rxn32155 | Propanoyl-CoA:(acceptor) 2,3-oxidoreductase | Acrylyl-CoA + FADH2 => FAD + Propionyl-CoA | EC 1.3.99.3; KEGG R00924; also called propanoyl-CoA:electron-transfer flavoprotein 2,3-oxidoreductase; obsolete duplicate of rxn00673, rxn28087
rxn32992 | Propanoyl-CoA:(acceptor) 2,3-oxidoreductase | NAD + Propionyl-CoA + Oxidized-Flavoproteins <=> NADH + H+ + Acrylyl-CoA + Reduced electron-transferring flavoprotein | EC 1.3.99.3; not balanced as written (CPDFORMERROR)
rxn06471 | 3-Oxosteroid:(acceptor) delta1-oxidoreductase | 3-Oxosteroid + A <=> 3-Oxo-delta1-steroid + AH2 | EC 1.3.99.4; KEGG R03748; not balanced as written (MI:H:-2/N:-1/R:-1)
rxn15423 | 3-Oxosteroid:(acceptor) delta1-oxidoreductase | 3-Oxo-5beta-steroid + A <=> 3-Oxo-delta1-steroid + AH2 | EC 1.3.99.4; KEGG R03748; not balanced as written (MI:H:-2/N:-1/R:-1)
rxn15424 | 3-Oxosteroid:(acceptor) delta1-oxidoreductase | 3-Oxo-5alpha-steroid + A <=> 3-Oxo-delta1-steroid + AH2 | EC 1.3.99.4; KEGG R03748; not balanced as written (MI:H:-2/N:-1/R:-1)
rxn16722 | androstenedione:acceptor Delta1-oxidoreductase | Androstenedione + A <=> AH2 + Androsta-1,4-diene-3,17-dione | EC 1.3.99.4; KEGG R09884; not balanced as written (MI:H:-2/N:-1/R:-1)
rxn17772 | 3-oxosteroid delta1-dehydrogenase | 3-Oxosteroids + Acceptor <=> 3-Oxo-Delta-1-Steroids + Donor-H2 | EC 1.3.99.4; MetaCyc 3-OXOSTEROID-1-DEHYDROGENASE-RXN; also called 1-ene-dehydrogenase; 3-ketosteroid-1-en-dehydrogenase; 3-ketosteroid-delta1-dehydrogenase; 3-oxosteroid 1-dehydrogenase; not balanced as written (CPDFORMERROR)
rxn23107 | RXN-12690.c | Cholestenone + Acceptor <=> cholest-dien-3-one + Donor-H2 | EC 1.3.99.4; MetaCyc RXN-12690; not balanced as written (CPDFORMERROR)
rxn23127 | androst-4-en-3,17-dione 1-dehydrogenase | Androstenedione + Acceptor <=> Androsta-1,4-diene-3,17-dione + Donor-H2 | EC 1.3.99.4; MetaCyc RXN-12714; not balanced as written (CPDFORMERROR)
rxn23144 | 3-oxo-23,24-bisnorchol-4-en-22-CoA 1-dehydrogenase | Acceptor + 3-one-23,24-bisnorchol-4-en-22-yl-CoA <=> 1,4-BNC-CoA + Donor-H2 | EC 1.3.99.4; MetaCyc RXN-12741; not balanced as written (CPDFORMERROR)
rxn06053 | 3-Oxo-5alpha-steroid:(acceptor) delta4-oxidoreductase | Androstanedione + A <=> Androstenedione + AH2 | EC 1.3.99.5; KEGG R01834; not balanced as written (MI:H:-2/N:-1/R:-1)
rxn06174 | 17beta-Hydroxyandrostan-3-one:(acceptor) delta4-oxidoreductase | Androstanolone + A <=> Testosterone + AH2 | EC 1.3.99.5; KEGG R02497; not balanced as written (MI:H:-2/N:-1/R:-1)
rxn06204 | 3-Oxo-5alpha-steroid:(acceptor) delta4-oxidoreductase | 3-Oxo-5alpha-steroid + A <=> 3-Oxo-delta4-steroid + AH2 | EC 1.3.99.5; KEGG R02643; not balanced as written (MI:H:-2/N:-1/R:-1)
rxn06795 | 3-oxo-5alpha-steroid:(acceptor) delta4-oxidoreductase | 7alpha,12alpha-Dihydroxycholest-4-en-3-one + AH2 <=> 7alpha,12alpha-Dihydroxy-5alpha-cholestan-3-one + A | EC 1.3.99.5; KEGG R04827; not balanced as written (MI:H:2/N:1/R:1)
rxn17238 | 3-oxo-5alpha-steroid 4-dehydrogenase | 3-Oxo-5-Alpha-Steroids + Acceptor <=> 3-Oxo-Delta-4-Steroids + Donor-H2 | EC 1.3.99.5; MetaCyc 1.3.99.5-RXN, RXN-13682; also called 3-keto-delta4-steroid-5alpha-reductase; 3-oxo-5alpha-steroid delta4-dehydrogenase; 3-oxo-5alpha-steroid:(acceptor) delta4-oxidoreductase; 3-oxo-5alpha-steroid:acceptor delta4-oxidoreductase; not balanced as written (CPDFORMERROR)
rxn23145 | RXN-12742.c | Androsterone + Acceptor <=> DHA + Donor-H2 | EC 1.3.99.5; MetaCyc RXN-12742; not balanced as written (CPDFORMERROR)
rxn26973 | testosterone reductase | NADPH + H+ + Testosterone <=> NADP + Androstanolone | EC 1.3.99.5; KEGG R02497; MetaCyc RXN66-343; Rhea 50820, 50821, 50822, 50823; also called dihydrotestosterone:NADP+ delta4-oxidoreductase
rxn37892 | 3-oxo-5alpha-steroid 4-dehydrogenase | 3-Oxo-5-Alpha-Steroids + Acceptor <=> 3-Oxo-Delta-4-Steroids + Donor-H2 | EC 1.3.99.5; MetaCyc 1.3.99.5-RXN, RXN-13682; also called 3-keto-delta4-steroid-5alpha-reductase; 3-oxo-5alpha-steroid delta4-dehydrogenase; 3-oxo-5alpha-steroid:(acceptor) delta4-oxidoreductase; 3-oxo-5alpha-steroid:acceptor delta4-oxidoreductase; not balanced as written (CPDFORMERROR); obsolete duplicate of rxn17238
rxn06054 | 5beta-Androstane-3,17-dione:(acceptor) delta4-oxidoreductase | 5beta-Androstane-3,17-dione + A <=> Androstenedione + AH2 | EC 1.3.99.6; not balanced as written (MI:H:-2/N:-1/R:-1)
rxn06132 | 5beta-Pregnane-3,20-dione:(acceptor) delta4-oxidoreductase | 5beta-Pregnane-3,20-dione + A <=> Progesterone + AH2 | EC 1.3.99.6; KEGG R02215; not balanced as written (MI:H:-2/N:-1/R:-1)
rxn06175 | 5beta-Dihydrotestosterone:(acceptor) delta4-oxidoreductase | 5beta-Dihydrotestosterone + A <=> Testosterone + AH2 | EC 1.3.99.6; not balanced as written (MI:H:-2/N:-1/R:-1)
rxn06203 | 3-Oxo-5beta-steroid:(acceptor) delta4-oxidoreductase | 3-Oxo-5beta-steroid + A <=> 3-Oxo-delta4-steroid + AH2 | EC 1.3.99.6; KEGG R02642; not balanced as written (MI:H:-2/N:-1/R:-1)
rxn06506 | 11beta,21-Dihydroxy-5beta-pregnane-3,20-dione:(acceptor) | 5beta-Pregnane-11beta,21-diol-3,20-dione + A <=> Corticosterone + AH2 | EC 1.3.99.6; also called delta4-oxidoreductase; not balanced as written (MI:H:-2/N:-1/R:-1)
rxn06796 | 21-Hydroxy-5beta-pregnane-3,11,20-trione:(acceptor) | 21-Hydroxy-5beta-pregnane-3,11,20-trione + A <=> 11-Dehydrocorticosterone + AH2 | EC 1.3.99.6; KEGG R04841; also called delta4-oxidoreductase; not balanced as written (MI:H:-2/N:-1/R:-1)
rxn17768 | 3-oxo-5beta-steroid 4-dehydrogenase | 3-Oxo-5-Beta-Steroids + Acceptor <=> 3-Oxo-Delta-4-Steroids + Donor-H2 | EC 1.3.99.6; MetaCyc 3-OXO-5-BETA-STEROID-4-DEHYDROGENASE-RXN; also called 3-oxo-5beta-steroid:(acceptor) delta4-oxidoreductase; 3-oxo-5beta-steroid:acceptor delta4-oxidoreductase; not balanced as written (CPDFORMERROR)
rxn01802 | Glutaryl-CoA:(acceptor) 2,3-oxidoreductase (decarboxylating) | CO2 + Crotonyl-CoA + FADH2 => FAD + H+ + Glutaryl-CoA | EC 1.3.99.7; KEGG R02487; BiGG GLTCOAD, GLUTCOADHc; Rhea 30847, 30848, 30849, 30850; also called glutaryl-CoA dehydrogenase (citosol); glutaryl-CoA:electron-transfer flavoprotein 2,3-oxidoreductase (decarboxylating); glutaryl-coa dehydrogenase (producing crotonyl-coa)
rxn06172 | Glutaryl-CoA:(acceptor) 2,3-oxidoreductase (decarboxylating) | Glutaryl-CoA + A <=> CO2 + Crotonyl-CoA + AH2 | EC 1.3.99.7; KEGG R02488; not balanced as written (MI:H:-1/N:-1/R:-1|CI:1)
rxn27890 | Glutaryl-CoA dehydrogenase | Glutaryl-CoA + Acceptor <=> CO2 + Crotonyl-CoA + Donor-H2 | EC 1.3.99.7; not balanced as written (CPDFORMERROR)
rxn28276 | RXN-3902.m | Glutaryl-CoA <=> CO2 + H+ + Crotonyl-CoA | EC 1.3.99.7; not balanced as written (CI:2)
rxn06291 | 2-Furoyl-CoA:(acceptor) 5-oxidoreductase (hydroxylating) | H2O + 2-Furoyl-CoA + A <=> S-(5-Hydroxy-2-furoyl)-CoA + AH2 | EC 1.3.99.8; KEGG R02987; not balanced as written (MI:H:-3/N:-1/R:-1|CI:-1)
rxn17386 | 2-furoyl-CoA dehydrogenase | H2O + 2-Furoyl-CoA + Acceptor <=> H+ + S-(5-Hydroxy-2-furoyl)-CoA + Donor-H2 | EC 1.3.99.8; MetaCyc 2-FUROYL-COA-DEHYDROGENASE-RXN; also called 2-furoyl coenzyme A dehydrogenase; 2-furoyl coenzyme A hydroxylase; 2-furoyl-CoA:(acceptor) 5-oxidoreductase (hydroxylating); 2-furoyl-CoA:acceptor 5-oxidoreductase (hydroxylating); not balanced as written (CPDFORMERROR)
rxn13659 | acyl-CoA dehydrogenase (isovaleryl-CoA) | NADH + H+ + Dimethylacryloyl-CoA => NAD + Isovaleryl-CoA | EC 1.3.99.10; dG'0 -14.7 +/- 0.5 kcal/mol (eQuilibrator); BiGG ACOAD8
rxn06059 | (S)-Dihydroorotate:(acceptor) oxidoreductase | S-Dihydroorotate + A <=> Orotate + AH2 | EC 1.3.99.11; not balanced as written (MI:H:-2/N:-1/R:-1)
rxn13690 | dihydro or otate dehydrogenase | S-Dihydroorotate + Menaquinone 7 <=> Orotate + mql7 | EC 1.3.99.11; BiGG DHORD4i; not balanced as written (MI:C:-25/H:-42)
rxn13691 | dihydro or otate dehydrogenase | S-Dihydroorotate + methylmenaquinone 7 <=> Orotate + methymenaquinol 7 | EC 1.3.99.11
rxn02270 | Branched-chain acyl-CoA dehydrogenase | FADH2 + Tiglyl-CoA => FAD + 2-Methylbutyryl-CoA | EC 1.3.99.12; BiGG 2MBCOAD, ACOAD10, ACOADH1; Rhea 48032, 48033, 48034, 48035; also called (S)-2-methylbutanoyl-CoA:acceptor 2,3-oxidoreductase; 2-methylacyl-CoA dehydrogenase; 2-methylacyl-coa dehydrogenase, trans-2-Methylbut-2-enoyl-CoA forming; 2_methylacyl_CoA_dehydrogenase
rxn27498 | Branched-chain acyl-CoA dehydrogenase | FAD + 4 H+ + 2-Methylbutyryl-CoA <=> FADH2 + tiglyl-CoA | EC 1.3.99.12; also called 2-methylacyl-CoA dehydrogenase
rxn27499 | Branched-chain acyl-CoA dehydrogenase | 2-Methylbutyryl-CoA + Acceptor <=> Donor-H2 + tiglyl-CoA | EC 1.3.99.12; also called 2-methylacyl-CoA dehydrogenase; not balanced as written (CPDFORMERROR)
rxn32831 | 2-methylacyl-CoA dehydrogenase | FADH2 + Tiglyl-CoA => FAD + 2-Methylbutyryl-CoA | EC 1.3.99.12; BiGG 2MBCOAD, ACOAD10, ACOADH1; Rhea 48032, 48033, 48034, 48035; also called (S)-2-methylbutanoyl-CoA:acceptor 2,3-oxidoreductase; 2-methylacyl-coa dehydrogenase, trans-2-Methylbut-2-enoyl-CoA forming; 2_methylacyl_CoA_dehydrogenase; Branched-chain acyl-CoA dehydrogenase; obsolete duplicate of rxn02270, rxn35547
rxn35547 | 2-methylacyl-coa dehydrogenase, trans-2-Methylbut-2-enoyl-CoA forming | FADH2 + Tiglyl-CoA => FAD + 2-Methylbutyryl-CoA | EC 1.3.99.12; BiGG 2MBCOAD, ACOAD10, ACOADH1; Rhea 48032, 48033, 48034, 48035; also called (S)-2-methylbutanoyl-CoA:acceptor 2,3-oxidoreductase; 2-methylacyl-CoA dehydrogenase; 2_methylacyl_CoA_dehydrogenase; Branched-chain acyl-CoA dehydrogenase; obsolete duplicate of rxn02270, rxn32831
rxn46716 | Branched-chain acyl-CoA dehydrogenase | 2-Methylbutyryl-CoA + Acceptor <=> Tiglyl-CoA + Donor-H2 | EC 1.3.99.12; MetaCyc 2-MEBUCOA-FAD-RXN; not balanced as written (CPDFORMERROR)
rxn05832 | Acyl-CoA:acceptor 2,3-oxidoreductase | A + Acyl-CoA <=> AH2 + Dehydroacyl-CoA | EC 1.3.99.13, 1.3.99.3; KEGG R00392; also called Acyl-CoA:(acceptor) 2,3-oxidoreductase; not balanced as written (MI:C:2/H:2/N:-1/R:-1)
rxn20050 | palmitoyl-coenzyme A dehydrogenase | ACYL-COA + ETF-Oxidized <=> D2-ENOYL-COA + ETF-Reduced | EC 1.3.99.13; MetaCyc LONG-CHAIN-ACYL-COA-DEHYDROGENASE-RXN; also called long-chain acyl-coenzyme A dehydrogenase; long-chain-acyl-CoA dehydrogenase; long-chain-acyl-CoA:(acceptor) 2,3-oxidoreductase; long-chain-acyl-CoA:acceptor 2,3-oxidoreductase; not balanced as written (MI:C:3/H:6)
rxn06137 | Cyclohexanone:(acceptor) 2-oxidoreductase | Cyclohexanone + A <=> Cyclohex-2-enone + AH2 | EC 1.3.99.14; KEGG R02234; not balanced as written (MI:H:-2/N:-1/R:-1)
rxn19334 | cyclohexanone dehydrogenase | Cyclohexanone + Acceptor <=> Cyclohex-2-enone + Donor-H2 | EC 1.3.99.14; MetaCyc CYCLOHEXANONE-DEHYDROGENASE-RXN; also called cyclohexanone:(acceptor) 2-oxidoreductase; cyclohexanone:acceptor 2-oxidoreductase; not balanced as written (CPDFORMERROR)
rxn05798 | Cyclohexa-1,5-diene-1-carbonyl-CoA:acceptor oxidoreductase | H2O + 2 ADP + 2 Phosphate + NH3 + A <=> 2 ATP + Hydroxylamine + AH2 | EC 1.3.99.15; also called (aromatizing, ATP-forming); not balanced as written (MI:H:-5/N:-1/O:-2/R:-1|CI:1)
rxn06866 | Isoquinoline:acceptor 1-oxidoreductase (hydroxylating) | H2O + 2-Benzazine + A <=> 1(2H)-Isoquinolinone + AH2 | EC 1.3.99.16; KEGG R05151; not balanced as written (MI:H:-2/N:-1/R:-1)
rxn17232 | isoquinoline:acceptor 1-oxidoreductase (hydroxylating) | H2O + 2-Benzazine + Acceptor <=> 1(2H)-Isoquinolinone + Donor-H2 | EC 1.3.99.16; MetaCyc 1.3.99.16-RXN; also called isoquinoline 1-oxidoreductase; not balanced as written (CPDFORMERROR)
rxn06867 | Quinoline:acceptor 2-oxidoreductase (hydroxylating) | H2O + Quinoline + A <=> 1(2H)-Isoquinolinone + AH2 | EC 1.3.99.17; not balanced as written (MI:H:-2/N:-1/R:-1)
rxn11648 | Quinoline:acceptor 2-oxidoreductase (hydroxylating) | H2O + Quinoline + A <=> 2(1H)-Quinolinone + AH2 | EC 1.3.99.17; KEGG R05152; not balanced as written (MI:H:-2/N:-1/R:-1)
rxn17233 | quinoline 2-oxidoreductase | H2O + Quinoline + Acceptor <=> 1(2H)-Isoquinolinone + Donor-H2 | EC 1.3.99.17; MetaCyc 1.3.99.17-RXN; also called quinoline:acceptor 2-oxidoreductase (hydroxylating); not balanced as written (CPDFORMERROR)
rxn24154 | 3-methylquinoline oxidoreductase | H2O + Acceptor + 3-methyl-1-benzazine <=> 3-Methyl-quinolin-2-ol + Donor-H2 | EC 1.3.99.17; MetaCyc RXN-641; not balanced as written (CPDFORMERROR)
rxn41009 | unnamed reaction | H2O + Acceptor + 8-methylquinoline <=> Donor-H2 + 8-methylquinolin-2(1H)-one | EC 1.3.99.17; MetaCyc RXN-14156; not balanced as written (CPDFORMERROR)
rxn06457 | 2-Quinolinecarboxylic acid:acceptor 4-oxidoreductase (hydroxylating) | H2O + Quinaldate + A <=> Kynurenate + AH2 | EC 1.3.99.18; KEGG R03687; not balanced as written (MI:H:-2/N:-1/R:-1)
rxn17234 | quinoline-2-carboxylate:acceptor 4-oxidoreductase (hydroxylating) | H2O + Quinaldate + Acceptor <=> H+ + Kynurenate + Donor-H2 | EC 1.3.99.18; MetaCyc 1.3.99.18-RXN; also called quinaldate 4-oxidoreductase; quinaldic acid 4-oxidoreductase; not balanced as written (CPDFORMERROR)
rxn06873 | Quinoline-4-carboxylate:acceptor 2-oxidoreductase (hydroxylating) | H2O + Cinchonic acid + A <=> 2(1H)-Quinolinone + AH2 | EC 1.3.99.19; not balanced as written (MI:C:-1/H:-1/N:-1/O:-2/R:-1|CI:1)
rxn12006 | Quinoline-4-carboxylate:acceptor 2-oxidoreductase (hydroxylating) | H2O + Cinchonic acid + A <=> AH2 + 2-Oxo-1,2-dihydroquinoline-4-carboxylate | EC 1.3.99.19; KEGG R05183; not balanced as written (MI:H:-2/N:-1/R:-1)
rxn17235 | quinoline-4-carboxylate 2-oxidoreductase | H2O + Cinchonic acid + Acceptor <=> 2-Oxo-1,2-dihydroquinoline-4-carboxylate + Donor-H2 | EC 1.3.99.19; MetaCyc 1.3.99.19-RXN; also called quinaldic acid 4-oxidoreductase; quinoline-4-carboxylate:acceptor 2-oxidoreductase (hydroxylating); not balanced as written (CPDFORMERROR)
rxn06896 | 4-Hydroxybenzoyl-CoA:(acceptor) oxidoreductase | 4-Hydroxybenzoyl-CoA + A <=> H2O + Benzoyl-CoA + AH2 | EC 1.3.99.20; not balanced as written (MI:H:2/N:-1/R:-1)
rxn07195 | all-trans-13,14-dihydroretinol:acceptor 13,14-oxidoreductas | 13,14-Dihydroretinol + A <=> Retinol + AH2 | EC 1.3.99.23; KEGG R07163; not balanced as written (MI:H:-2/N:-1/R:-1)
rxn17236 | retinol saturase | 13,14-Dihydroretinol + Acceptor <=> Retinol + Donor-H2 | EC 1.3.99.23; MetaCyc 1.3.99.23-RXN; also called (13,14)-all-trans-retinol saturase; RetSat; all-trans-13,14-dihydroretinol:acceptor 13,14-oxidoreductase; all-trans-retinol 13,14-reductase; not balanced as written (CPDFORMERROR)
rxn17237 | retinol saturase | 13,14-Dihydroretinol + Acceptor <=> Retinol + Donor-H2 | EC 1.3.99.23; MetaCyc 1.3.99.23-RXN; also called (13,14)-all-trans-retinol saturase; RetSat; all-trans-13,14-dihydroretinol:acceptor 13,14-oxidoreductase; all-trans-retinol 13,14-reductase; not balanced as written (CPDFORMERROR); obsolete duplicate of rxn17236
rxn16403 | (2S)-2-amino-4-deoxychorismate:FMN oxidoreductase | FMN + 2-amino-2-deoxyisochorismic acid => H+ + FMNH2 + 3-(1-Carboxyvinyloxy)anthranilate | EC 1.3.99.24; KEGG R09559; MetaCyc RXN-9293; Rhea 25371, 25372, 25373, 25374; also called 2-amino-2-deoxyisochorismate dehydrogenase; 2-amino-4-deoxychorismate dehydrogenase; ADIC dehydrogenase; SgcG
rxn04239 | carvone reductase | (1R,4S)-Iso-dihydrocarvone => 2 H+ + Carvol | EC 1.3.99.25; dG'0 -14.8 +/- 0.7 kcal/mol (eQuilibrator); KEGG R06372; not balanced as written (CI:-2)
rxn07104 | carvone reductase | Carvol + AH2 <=> (1R,4R)-Dihydrocarvone + A | EC 1.3.99.25; KEGG R06373; not balanced as written (MI:H:2/N:1/R:1)
rxn25545 | (+)-dihydrocarvone:acceptor 1,6-oxidoreductase | (1R,4R)-Dihydrocarvone + Acceptor <=> Carvol + Donor-H2 | EC 1.3.99.25; MetaCyc RXN-9403; also called carvone reductase; not balanced as written (CPDFORMERROR)
rxn25559 | (+)-dihydrocarvone:acceptor 1,6-oxidoreductase | (1R,4S)-Iso-dihydrocarvone + Acceptor <=> (+)-(S)-Carvone + Donor-H2 | EC 1.3.99.25; MetaCyc RXN-9419; also called carvone reductase; not balanced as written (CPDFORMERROR)
rxn16502 | all-trans-zeta-carotene:acceptor oxidoreductase | zeta-Carotene + 2 A <=> Lycopene + 2 AH2 | EC 1.3.99.26; KEGG R09659; not balanced as written (MI:H:-4/N:-2/R:-2)
rxn22877 | Crtlb | zeta-Carotene + 2 Acceptor <=> Lycopene + 2 Donor-H2 | EC 1.3.99.26; MetaCyc RXN-12411; also called 2-step phytoene desaturase (ambiguous); CrtI (ambiguous); all-trans-zeta-carotene desaturase; all-trans-zeta-carotene:acceptor oxidoreductase; not balanced as written (CPDFORMERROR)
rxn15684 | 1-hydroxy-1,2-dihydrolycopene:acceptor oxidoreductase | A + Rhodopin <=> AH2 + 3,4-Dehydrorhodopin | EC 1.3.99.27; KEGG R07520; not balanced as written (MI:H:-2/N:-1/R:-1)
rxn15685 | 1-hydroxy-1,2-dihydrolycopene:acceptor oxidoreductase | Rhodovibrin <=> 2 H+ + Hydroxyspirilloxanthin | EC 1.3.99.27; dG'0 2.0 +/- 0.5 kcal/mol (eQuilibrator); KEGG R07523; not balanced as written (CI:2)
rxn15686 | 1-hydroxy-1,2-dihydrolycopene:acceptor oxidoreductase | Chloroxanthin <=> 2 H+ + Demethylspheroidene | EC 1.3.99.27; dG'0 2.0 +/- 0.5 kcal/mol (eQuilibrator); KEGG R07534; not balanced as written (CI:2)
rxn22018 | hydroxyneurosporene desaturase | Rhodopin + Acceptor <=> 3,4-Dehydrorhodopin + Donor-H2 | EC 1.3.99.27; MetaCyc RXN-11647; also called 1-hydroxy-1,2-dihydrolycopene:acceptor oxidoreductase; 1-hydroxy-carotenoid 3,4-dehydrogenase; 1-hydroxycarotenoid 3,4-desaturase; CrtD; not balanced as written (CPDFORMERROR)
rxn16537 | 15-cis-phytoene:acceptor oxidoreductase (neurosporene-forming) | 15-cis-Phytoene + 3 A <=> Neurosporene + 3 AH2 | EC 1.3.99.28; KEGG R09691; not balanced as written (MI:H:-6/N:-3/R:-3)
rxn16538 | 15-cis-phytoene:acceptor oxidoreductase | 15-cis-Phytoene + A <=> Phytofluene + AH2 | EC 1.3.99.28, 1.3.99.29, 1.3.99.30, 1.3.99.31; KEGG R09692; not balanced as written (MI:H:-2/N:-1/R:-1)
rxn22686 | phytoene desaturase (neurosporene-forming) | 15-cis-Phytoene + 3 Acceptor <=> Neurosporene + 3 Donor-H2 | EC 1.3.99.28; MetaCyc RXN-12247; also called 15-cis-phytoene:acceptor oxidoreductase (neurosporene-forming); 3-step phytoene desaturase; CrtI (ambiguous); phytoene desaturase (ambiguous); not balanced as written (CPDFORMERROR)
rxn16539 | 15-cis-phytoene:acceptor oxidoreductase (zeta-carotene-forming) | 15-cis-Phytoene + 2 A <=> zeta-Carotene + 2 AH2 | EC 1.3.99.29; KEGG R09693; not balanced as written (MI:H:-4/N:-2/R:-2)
rxn22876 | 2-step phytoene desaturase (ambiguous) | 15-cis-Phytoene + 2 Acceptor <=> zeta-Carotene + 2 Donor-H2 | EC 1.3.99.29; MetaCyc RXN-12410; also called 15-cis-phytoene:acceptor oxidoreductase (zeta-carotene-forming); CrtIa; phytoene desaturase (zeta-carotene-forming); two-step phytoene desaturase (ambiguous); not balanced as written (CPDFORMERROR)
rxn15683 | 15-cis-phytoene:acceptor oxidoreductase (3,4-didehydrolycopene-forming) | O2 + Lycopene + AH2 <=> H2O + A + 3,4-Dehydrolycopene | EC 1.3.99.30; KEGG R07518; not balanced as written (MI:N:1/O:-1/R:1)
rxn16549 | 15-cis-phytoene:acceptor oxidoreductase (3,4-didehydrolycopene-forming) | 15-cis-Phytoene + 5 A <=> 5 AH2 + 3,4-Dehydrolycopene | EC 1.3.99.30; KEGG R09703; not balanced as written (MI:H:-10/N:-5/R:-5)
rxn22879 | 5-step phytoene desaturase | 15-cis-Phytoene + 5 Acceptor <=> 3,4-Dehydrolycopene + 5 Donor-H2 | EC 1.3.99.30; MetaCyc RXN-12413; also called 15-cis-phytoene:acceptor oxidoreductase (3,4-didehydrolycopene-forming); Al-1; five-step phytoene desaturase; phytoene desaturase (3,4-didehydrolycopene-forming); not balanced as written (CPDFORMERROR)
rxn16562 | 15-cis-phytoene:acceptor oxidoreductase (lycopene-forming) | 15-cis-Phytoene + 4 A <=> Lycopene + 4 AH2 | EC 1.3.99.31; KEGG R09716; not balanced as written (MI:H:-8/N:-4/R:-4)
rxn22880 | CrtI (ambiguous) | 15-cis-Phytoene + 4 Acceptor <=> Lycopene + 4 Donor-H2 | EC 1.3.99.31; MetaCyc RXN-12414; also called 15-cis-phytoene:acceptor oxidoreductase (lycopene-forming); 4-step phytoene desaturase; four-step phytoene desaturase; phytoene desaturase (ambiguous); not balanced as written (CPDFORMERROR)
rxn06938 | glutaryl-CoA:(acceptor) 2,3-oxidoreductase (non-decarboxylating) | Glutaryl-CoA + A <=> Glutaconyl-1-CoA + AH2 | EC 1.3.99.32, 1.3.99.7; KEGG R05579; also called Glutaryl-CoA:(acceptor) 2,3-oxidoreductase; not balanced as written (MI:H:-2/N:-1/R:-1)
rxn23274 | glutaryl-CoA dehydrogenase (non-decarboxylating) | Glutaryl-CoA + Acceptor <=> Glutaconyl-1-CoA + Donor-H2 | EC 1.3.99.32; MetaCyc RXN-12957; not balanced as written (CPDFORMERROR)
rxn40162 | dihydrourocanate:acceptor oxidoreductase | A + Dihydrourocanate <=> Urocanate + AH2 | EC 1.3.99.33; KEGG R10330; not balanced as written (MI:-:-1/H:-2/N:-1/R:-1)
rxn48042 | unnamed reaction | Acceptor + Dihydrourocanate <=> Urocanate + Donor-H2 | EC 1.3.99.33; MetaCyc RXN-14236; not balanced as written (CPDFORMERROR)
rxn40163 | 2,3-bis-(O-phytanyl)-sn-glycerol 1-phosphate:acceptor oxidoreductase | A + 2,3-Bis-(O-phytanyl)-sn-glycerol 1-phosphate <=> 2,3-Bis-O-(geranylgeranyl)glycerol 1-phosphate + AH2 | EC 1.3.99.34; KEGG R10331; not balanced as written (MI:H:-16/N:-1/R:-1)
rxn39928 | ATP-dependent acceptor:chlorophyllide-a 7,8-oxidoreductase | H2O + ATP + Chlorophyllide + AH2 <=> ADP + Phosphate + A + 3-Vinylbacteriochlorophyllide a | EC 1.3.99.35; KEGG R09053; not balanced as written (MI:H:1/N:1/R:1|CI:-1)
rxn41491 | unnamed reaction | H+ + Acceptor + Cypemycin-C-Terminal-Cys <=> CO2 + H2S + Donor-H2 + Cypemycin-N-Z-ethenethiol | EC 1.3.99.36; MetaCyc RXN-15241; not balanced as written (CPDFORMERROR)
rxn42293 | unnamed reaction | Acceptor + dihydrobisanhydrobacterioruberin <=> Donor-H2 + 2,2'-bis-(3-methylbut-2-enyl)-3,4,3',4'-tetradehydro-1,2,1',2'-tetrahydro-psi,psi-carotene-1,1-diol | EC 1.3.99.37; MetaCyc RXN-16704; not balanced as written (CPDFORMERROR)
rxn44886 | unnamed reaction | MK-9 + Donor-H2 <=> Acceptor + MK-9(H2 | EC 1.3.99.38; MetaCyc RXN-16868; not balanced as written (CPDFORMERROR)
rxn42220 | unnamed reaction | beta-Isorenieratene + 2 Acceptor <=> Isorenieratene + 2 Donor-H2 | EC 1.3.99.39; MetaCyc RXN-19134; not balanced as written (CPDFORMERROR)
rxn40876 | unnamed reaction | 2 Acceptor + beta,chi-carotene <=> chi,chi-carotene + 2 Donor-H2 | EC 1.3.99.40; MetaCyc RXN-10649; not balanced as written (CPDFORMERROR)